Organism: Homo sapiens

Regulation collected from pathway and interaction resources:
- LHX3 (LIM/homeobox protein Lhx3) acts on [this gene product] [SPIKE; PMID 11255008, 11470784, 9714537]
- PAK2 (Serine/threonine-protein kinase PAK 2) activates [this gene product] [InnateDB, PhosphoSite, SIGNOR, Wang, iPTMnet, phosphoELM; PMID 11943200, 19555049]
- CEBPB+FOXO1 complex activates [this gene product] [SPIKE; PMID 18391971]
- FOXO1 (Forkhead box protein O1) acts on [this gene product] [SPIKE; PMID 11893744]
- LHX4 (LIM/homeobox protein Lhx4) acts on [this gene product] [SPIKE; PMID 18445675]
- Signalling regulators without a cited paper, each inhibits [this gene product]: ADCYAP1, DRD2, EDN3, IL6, LIF, MEN1, NR3C1, NTS, PGR, PTTG1, SOCS7, STAT5A, TP53 [Wang]
- Signalling regulators without a cited paper, each activates [this gene product]: ADM, CNTF, CRH, CTSD, EDN1, EGFR, ESR1, GAL, GHRH, GNRH1, MKS1, NCOA1, NPY, PBX1, PLA2G1B, PLA2G6, POU1F1, POU2F1, PRLH, TGFB1, TNF, TRH, VIP [Wang]
- POU1F1 (Pituitary-specific positive transcription factor 1) induces transcription of [this gene product] [DoRothEA-A, ExTRI, GOA, HOCOMOCO, NTNU.Curated, PAZAR, TRRUST, DoRothEA confidence A; PMID 10194769, 10406465, 10490637, 10652292, 10801832, 10921928, 11081207, 11266513, 11589626, 11874696, 12039061, 12169442, 12225774, 12242337, 12554749, 12668863, 12773133, 1406705, 15031321, 15375187, 1561093, 15618287, 15731170, 15817838, 16001330, 1600947, 16061841, 16216912, 16322098, 16724305, 16879162, 16908544, 17167399, 17240357, 1775132, 1779976, 17933456, 18220741, 18602461, 18653712, 1922085, 19556346, 19808898, 19887646, 2046665, 2065979, 2082192, 21507896, 2178221, 2184776, 22199144, 22634956, 2550324, 2563596, 2831625, 7476971, 7529501, 7538957, 7649480, 7659093, 7673116, 7699993, 7706253, 7877625, 8015553, 8015554, 8148036, 8163504, 8226986, 8232316, 8276815, 8370519, 8524243, 8663380, 8694834, 8879985, 8910541, 9207961, 9220025, 9259323, 9389530, 9397971, 9426156, 9514159, 9685346, 9714537, 9722596, 9756906, 9822660, 9973253]
- FOSB+JUN complex induces transcription of [this gene product] [ExTRI, GEREDB, NTNU.Curated, TFactS; PMID 10770493, 11266513, 11266514, 15231872, 17240357, 7796933, 8114693, 8663380, 9178758, 9278255, 9717847]
- FOSB+JUNB complex induces transcription of [this gene product] [ExTRI, GEREDB, NTNU.Curated, TFactS; PMID 10770493, 11266513, 11266514, 15231872, 17240357, 7796933, 8114693, 8663380, 9178758, 9278255, 9717847]
- FOSB+JUND complex induces transcription of [this gene product] [ExTRI, GEREDB, NTNU.Curated, TFactS; PMID 10770493, 11266513, 11266514, 15231872, 17240357, 7796933, 8114693, 8663380, 9178758, 9278255, 9717847]
- FOSL1+JUN complex induces transcription of [this gene product] [ExTRI, GEREDB, NTNU.Curated, TFactS; PMID 10770493, 11266513, 11266514, 15231872, 17240357, 7796933, 8114693, 8663380, 9178758, 9278255, 9717847]
- FOSL1+JUNB complex induces transcription of [this gene product] [ExTRI, GEREDB, NTNU.Curated, TFactS; PMID 10770493, 11266513, 11266514, 15231872, 17240357, 7796933, 8114693, 8663380, 9178758, 9278255, 9717847]
- FOSL1+JUND complex induces transcription of [this gene product] [ExTRI, GEREDB, NTNU.Curated, TFactS; PMID 10770493, 11266513, 11266514, 15231872, 17240357, 7796933, 8114693, 8663380, 9178758, 9278255, 9717847]
- FOSL2+JUN complex induces transcription of [this gene product] [ExTRI, GEREDB, NTNU.Curated, TFactS; PMID 10770493, 11266513, 11266514, 15231872, 17240357, 7796933, 8114693, 8663380, 9178758, 9278255, 9717847]
- FOSL2+JUNB complex induces transcription of [this gene product] [ExTRI, GEREDB, NTNU.Curated, TFactS; PMID 10770493, 11266513, 11266514, 15231872, 17240357, 7796933, 8114693, 8663380, 9178758, 9278255, 9717847]
- FOSL2+JUND complex induces transcription of [this gene product] [ExTRI, GEREDB, NTNU.Curated, TFactS; PMID 10770493, 11266513, 11266514, 15231872, 17240357, 7796933, 8114693, 8663380, 9178758, 9278255, 9717847]
- FOS+JUN complex induces transcription of [this gene product] [ExTRI, GEREDB, NTNU.Curated, TFactS; PMID 10770493, 11266513, 11266514, 15231872, 17240357, 7796933, 8114693, 8663380, 9178758, 9278255, 9717847]
- FOS+JUNB complex induces transcription of [this gene product] [ExTRI, GEREDB, NTNU.Curated, TFactS; PMID 10770493, 11266513, 11266514, 15231872, 17240357, 7796933, 8114693, 8663380, 9178758, 9278255, 9717847]
- FOS+JUND complex induces transcription of [this gene product] [ExTRI, GEREDB, NTNU.Curated, TFactS; PMID 10770493, 11266513, 11266514, 15231872, 17240357, 7796933, 8114693, 8663380, 9178758, 9278255, 9717847]
- JUN complex induces transcription of [this gene product] [ExTRI, GEREDB, NTNU.Curated, TFactS; PMID 10770493, 11266513, 11266514, 15231872, 17240357, 7796933, 8114693, 8663380, 9178758, 9278255, 9717847]
- JUNB complex induces transcription of [this gene product] [ExTRI, GEREDB, NTNU.Curated, TFactS; PMID 10770493, 11266513, 11266514, 15231872, 17240357, 7796933, 8114693, 8663380, 9178758, 9278255, 9717847]
- JUNB+JUND complex induces transcription of [this gene product] [ExTRI, GEREDB, NTNU.Curated, TFactS; PMID 10770493, 11266513, 11266514, 15231872, 17240357, 7796933, 8114693, 8663380, 9178758, 9278255, 9717847]
- JUND complex induces transcription of [this gene product] [ExTRI, GEREDB, NTNU.Curated, TFactS; PMID 10770493, 11266513, 11266514, 15231872, 17240357, 7796933, 8114693, 8663380, 9178758, 9278255, 9717847]
- JUN+JUNB complex induces transcription of [this gene product] [ExTRI, GEREDB, NTNU.Curated, TFactS; PMID 10770493, 11266513, 11266514, 15231872, 17240357, 7796933, 8114693, 8663380, 9178758, 9278255, 9717847]
- JUN+JUND complex induces transcription of [this gene product] [ExTRI, GEREDB, NTNU.Curated, TFactS; PMID 10770493, 11266513, 11266514, 15231872, 17240357, 7796933, 8114693, 8663380, 9178758, 9278255, 9717847]
- ETS1 (Protein C-ets-1) induces transcription of [this gene product] [ExTRI, NTNU.Curated, RegNetwork, TFactS, TRED, TRRUST, DoRothEA confidence A; PMID 10652292, 11222776, 12200232, 12242337, 12668863, 19887646, 21401636, 8524243, 8798730]
- PREB (Guanine nucleotide-exchange factor SEC12) induces transcription of [this gene product] [ExTRI, TRRUST, DoRothEA confidence D; PMID 10194769, 16752178, 18755803, 19267880, 19426980, 20411477, 20643408, 20960102]
- PITX2 (Pituitary homeobox 2) induces transcription of [this gene product] [ExTRI, NTNU.Curated, TRRUST, DoRothEA confidence D; PMID 10490637, 12130547, 12223489, 16879162, 17167399, 20978111, 9685346]
- CREB1 (Cyclic AMP-responsive element-binding protein 1) induces transcription of [this gene product] [ExTRI, NTNU.Curated, TRRUST, DoRothEA confidence D; PMID 10406465, 11751586, 1337142, 17187171, 17925456, 9397971]
- ESR1 (Estrogen receptor) induces transcription of [this gene product] [DoRothEA-A, ExTRI, HTRI, HTRIdb, NTNU.Curated, PAZAR, DoRothEA confidence A; PMID 10830306, 18022314, 2082192, 3481434, 7649480, 9259323]
- JUN (Transcription factor Jun) induces transcription of [this gene product] [ExTRI, GEREDB, NTNU.Curated, TFactS, TRRD, DoRothEA confidence D; PMID 10652364, 10770493, 15231872, 8114693, 8663380, 9278255]
- CEBPA (CCAAT/enhancer-binding protein alpha) induces transcription of [this gene product] [ExTRI, NTNU.Curated, TRRUST, DoRothEA confidence D; PMID 10499509, 11340077, 12554749, 16908544, 17187171]
- CEBPB (CCAAT/enhancer-binding protein beta) induces transcription of [this gene product] [ExTRI, RegNetwork, TRED, TRRUST, DoRothEA confidence A; PMID 10455153, 10649437, 15479564, 16227626, 24248464]
- FOXO1 (Forkhead box protein O1) induces transcription of [this gene product] [DoRothEA-A, ExTRI, GEREDB, HTRI, HTRIdb, NTNU.Curated, TFactS, TFe, TRRUST, DoRothEA confidence A; PMID 11893744, 16690806, 17609436, 19727442, 21401636]
- ELK1 (ETS domain-containing protein Elk-1) induces transcription of [this gene product] [ExTRI, NTNU.Curated, RegNetwork, TRED, DoRothEA confidence D; PMID 11340077, 24075908, 7499246, 8798730]
- PGR (Progesterone receptor) represses transcription of [this gene product] [ExTRI, GEREDB, NTNU.Curated; PMID 10499541, 7113584, 8015553]
- PITX1 (Pituitary homeobox 1) induces transcription of [this gene product] [ARACNe-GTEx, ExTRI, TRRUST, DoRothEA confidence A; PMID 12223489, 16879162, 9514159]
- CEBPD (CCAAT/enhancer-binding protein delta) induces transcription of [this gene product] [ExTRI, TRRUST, DoRothEA confidence D; PMID 10455153, 21980073]
- ERF (ETS domain-containing transcription factor ERF) represses transcription of [this gene product] [ExTRI, GEREDB, TRRUST, DoRothEA confidence D; PMID 12121979, 9822660]
- ESR2 (Estrogen receptor beta) induces transcription of [this gene product] [ExTRI, HTRI, HTRIdb, NTNU.Curated, DoRothEA confidence D; PMID 10342855, 18022314]
- HOXA11 (Homeobox protein Hox-A11) induces transcription of [this gene product] [ExTRI, GEREDB, HTRI, HTRIdb, SIGNOR, DoRothEA confidence D; PMID 18809929, 19727442]
- NR4A1 (Nuclear receptor subfamily 4immunitygroup A member 1) induces transcription of [this gene product] [ExTRI, NTNU.Curated; PMID 10406465, 21146499]
- ETS2 (Protein C-ets-2) represses transcription of [this gene product] [ExTRI, NTNU.Curated; PMID 8114693]
- EZH2 (Histone-lysine N-methyltransferase EZH2) induces transcription of [this gene product] [TRRUST; PMID 21903722]
- HDAC9 (Histone deacetylase 9) represses transcription of [this gene product] [TRRUST; PMID 12609987]
- IKZF1 (DNA-binding protein Ikaros) induces transcription of [this gene product] [ExTRI, GEREDB, NTNU.Curated; PMID 15618287]
- KLF12 (Krueppel-like factor 12) represses transcription of [this gene product] [ExTRI, TRRUST, DoRothEA confidence D; PMID 23458459]
- LEF1 (Lymphoid enhancer-binding factor 1) induces transcription of [this gene product] [HOCOMOCO, JASPAR, TRRUST, DoRothEA confidence C; PMID 17240357]
- LHX2 (LIM/homeobox protein Lhx2) induces transcription of [this gene product] [TRRUST, DoRothEA confidence D; PMID 22535646]
- LHX3 (LIM/homeobox protein Lhx3) induces transcription of [this gene product] [ARACNe-GTEx, ExTRI, TFe, DoRothEA confidence A; PMID 9714537]
- MEN1 (Menin) regulates transcription of [this gene product] [TRRUST; PMID 17024155]
- NR3C1 (Glucocorticoid receptor) represses transcription of [this gene product] [ExTRI, NTNU.Curated; PMID 9426156]
- POU2F1 (POU domain, class 2, transcription factor 1) induces transcription of [this gene product] [ExTRI, NTNU.Curated, RegNetwork, TRED, DoRothEA confidence D; PMID 2065979]
- PPARA (Peroxisome proliferator-activated receptor alpha) induces transcription of [this gene product] [ExTRI, GEREDB, NTNU.Curated; PMID 9756906]
- SMARCA1 (SWI/SNF-related matrix-associated actin-dependent regulator of chromatin subfamily A member 1) induces transcription of [this gene product] [ExTRI, NTNU.Curated; PMID 21507896]
- TEAD1 (Transcriptional enhancer factor TEF-1) represses transcription of [this gene product] [ExTRI, GEREDB, NTNU.Curated; PMID 18775765]
- VDR (Vitamin D3 receptor) induces transcription of [this gene product] [ExTRI, TRRUST, DoRothEA confidence D; PMID 10406465]
- Transcription factors without a cited paper, each regulates transcription of [this gene product]: LHX4 [TFe, DoRothEA confidence A]
- Small molecules without a cited paper, each acts on [this gene product]: 3009, 444795, 4493, 5394, 6446 [CancerDrugsDB]
- Phosphorylation at Ser207 by PAK2 [KEA, PhosphoSite, SIGNOR, phosphoELM; PMID 11943200, 19555049]
- Binding partners, no direction known: PPIB [HPRD, Lit-BM-17, SPIKE; PMID 10935542, 16713569]

Intercellular roles and location: ecm, extracellular, intracellular, ligand, secreted
NetPath pathways: [this gene product]
SignaLink pathways: JAK/STAT; Nuclear hormone receptor

Target: PRL
Identifier: P01236
Protein name: Prolactin